Protein: PRMT5 (protein arginine methyltransferase 5)
Organism: Homo sapiens
Source: PhosphoSitePlus regulatory sites
Protein type: Cell cycle regulation; EC 2.1.1.125; METHYLTRANSFERASE; Methyltransferase; Methyltransferase, protein arginine; RNA processing
UniProt: O14744

Modified sites with a known effect (9):
- S15 phosphorylation: GAGGSRVsSGRDLNC | function: molecular association, regulation; enzymatic activity, induced | process: carcinogenesis, induced; cell motility, induced; cell growth, induced; transcription, induced | protein binding: NFkB-p65 (induced) | note: Regulation of NFkB activation and methyltransferase activity | PMID 32456215
- T80 phosphorylation: LSGRDWNtLIVGKLS | domain PRMT5_TIM | function: methylation; enzymatic activity, induced | note: induces H4 methylation | PMID 28074910; 36232624
- T139 phosphorylation: TNLARVLtNHIHTGH | domain PRMT5_TIM | function: enzymatic activity, induced | PMID 30289978
- T144 phosphorylation: VLTNHIHtGHHSSMF | domain PRMT5_TIM | function: enzymatic activity, induced | PMID 30289978
- Y297 phosphorylation: NRPPPNAyELFAKGY | domain PRMT5 | function: molecular association, regulation; enzymatic activity, inhibited | process: carcinogenesis, altered; cell growth, altered | protein binding: PRMT5 (disrupted) | note: contributes to the mutant Jak2 V617F -induced myeloproliferative phenotype; negatively regulates hematopoietic stem/progenitor cell expansion and erythroid differentiation | PMID 21316606
- Y304 phosphorylation: YELFAKGyEDYLQSP | domain PRMT5 | function: molecular association, regulation; enzymatic activity, inhibited | process: carcinogenesis, altered; cell growth, altered | protein binding: PRMT5 (disrupted) | note: contributes to the mutant Jak2 V617F -induced myeloproliferative phenotype; negatively regulates hematopoietic stem/progenitor cell expansion and erythroid differentiation | PMID 21316606
- Y307 phosphorylation: FAKGYEDyLQSPLQP | domain PRMT5 | function: molecular association, regulation; enzymatic activity, inhibited | process: carcinogenesis, altered; cell growth, altered | protein binding: PRMT5 (disrupted) | note: contributes to the mutant Jak2 V617F -induced myeloproliferative phenotype; negatively regulates hematopoietic stem/progenitor cell expansion and erythroid differentiation | PMID 21316606
- Y324 phosphorylation: DNLESQTyEVFEKDP | domain PRMT5 | function: protein degradation; molecular association, regulation; methylation; enzymatic activity, inhibited; phosphorylation | process: apoptosis, induced; DNA repair, inhibited | other binding: Other (disrupted) | note: inhibits methylation further inducing degradation of 53BP1, induces dephosphorylation of H2AX, inhibits binding to S-adenosyl methionine | PMID 32759981
- S335 phosphorylation: EKDPIKYsQYQQAIY | domain PRMT5 | function: molecular association, regulation; methylation; intracellular localization; enzymatic activity, induced | process: carcinogenesis, induced; cell growth, induced; apoptosis, inhibited; signaling pathway regulation | protein binding: NDRG2 (induced); WDR77 (induced) | PMID 31765670; 38474089
